Hsph1 (MGI:MGI:105053)
GO-CAM causal activity model. Organism: Mus musculus, Homo sapiens.

Annotated activities:
- Hsph1 acts causally upstream of or within negative regulation of apoptotic signaling pathway [mutant phenotype: PMID 16857185]
- Hsph1 acts causally upstream of or within negative regulation of intrinsic apoptotic signaling pathway in response to hydrogen peroxide [mutant phenotype: PMID 18681888]
- Hsph1 acts causally upstream of or within positive regulation of transcription by RNA polymerase II [direct assay, genetic interaction: PMID 19028714, PMID 19754877]
- Hsph1 acts causally upstream of or within negative regulation of protein localization to mitochondrion (primary input BAX) [mutant phenotype: PMID 16857185]
- Hsph1 acts causally upstream of or within negative regulation of p38MAPK cascade [genetic interaction: PMID 18681888]
- Hsph1 acts causally upstream of or within protein folding [direct assay: PMID 14644449]
- Hsph1 acts causally upstream of or within positive regulation of protein tyrosine kinase activity (input STAT3) [direct assay: PMID 19754877]
- Hsph1 has protein binding; input Lalba [physical interaction: PMID 14644449]
- Hsph1 has protein binding [physical interaction: PMID 25088258]
Other statements:
- Hsph1 (active in cytoplasm) [direct assay: PMID 25088258]
- Hsph1 (active in nucleus) [direct assay: PMID 25088258]
- Hsph1 (located in cytoplasm) [direct assay: PMID 17643418]
- Hsph1 (located in nucleus) [direct assay: PMID 17643418]
- Hsph1 (located in nucleus) [direct assay: PMID 19028714]
- Hsph1 (located in nucleus) [direct assay: PMID 19754877]